Text mining of the figure suggests these Homo sapiens genes: SMO, SUFU, REN, GSK3B, DYRK2, GLI3, GLI2
Text mining of the figure suggests these Mus musculus genes: Smo, ras, Sufu, Gsk3b, Dyrk2, Gli3, Gli2, Gli1

Caption: The Hh receptor Ptch is a transmembrane protein that inhibits the activity of Smo in the absence of Hh. Binding of Hh results in activation of Smo, which then modulates Gli transcription factors to initiate transcription of Hh target genes. Proteins involved in modulating signal relay between Smo and Gli are as indicated. Pathway suppressors are indicated in red and activators in green color. The molecules in this pathway that are targets for chemical inhibitors include Smo and Gli.
Paper: Hedgehog-Gli Signaling Pathway Inhibitors as Anticancer Agents. Neeraj Mahindroo, et al. J Med Chem. ;52(13):3829-3845. PMC2743241, F1
Pathway figure: Hedgehog-Gli Signaling Pathway Inhibitors as Anticancer Agents
